Omeprazole
Rattus norvegicus, Comparative Toxicogenomics Database, MeSH D009853

Omeprazole affects the expression of mRNA:
- Abcb1a, Abcc6, Abcg5, Abhd1, Abhd14b, Abhd17a, Acaca, Acadl, Aco1, Aco2, Acot12, Acot4, Adam15, Add1, Adh4, Adtrp, Afm, Agt, Agtr1a, Akr1a1, Akr7a2, Akr7a3, Aldh1a1, Aldh1a7, Aldh2, Alkbh7, Ap2m1, Apcs, Apoa4, Apoh, Apool, Arg1, Arl6ip1, Asgr2, Atf5, Atp5f1e, Atp6ap2, Atp6v1a, Atp6v1f, Baat, Bcl6b, Bltp3b, Bmf, Bnip3, Btf3, C1qbp, C1s, C2cd2, C4bpa, C7, C8b, Ca2, Cadps2, Caprin1, Ca3, Casp3, Cbr1, Cdo1, Cept1, Ces2, Cfi, Chp1, Cisd1, Clcn4, Clpp, Clptm1l, Cmbl, Cmpk1, Copg1, Cops4, Coq3, Cox4i1, Cpn1, Cpq, Crem, Csnk2b, Csrp1, Ctnna1, Cyp2a1, Cyp2b2, Cyp2b3, Cyp2d3, Cyp2d4, Cyp2f4, Cyp2j4, Cyp2t1, Cyp3a23-3a1, Cyp3a9, Cyp4a8, Cyp4f6, Dbi, Dcaf11, Dcxr, Decr1, Dexi, Dgat1, Dhcr24, Dhrs4, Dhrs7b, Dhx16, Dmac2l, Dnajc3, Dpp4, Dpyd, Ears2, Echs1, Eci1, Eci2, Eef1g, Ehhadh, Eif4a2, Eif4ebp1, Eif4h, Enc1, Eno1, Enpep, Enpp1, Epcam, Erp29, Esd, Etfb, Faah, Fads2, Fbp1, Fdft1, Fdps, Fdx2, Fmo1, Gamt, Gapdh, Gbe1, Gchfr, Ggh, Gjb1, Gpld1, Gpx1, Gpx4, Grina, Grpel1, Gstt1, Gtf2h5, Gulo, Gzma, H3f3b, Hal, Hao2, Hba-a2, Hbb-b1, Hdc, Hgd (PMID 19483382)
- Hmgn1, Hprt1, Hps5, Hsd17b4, Hsdl2, Htra1, Igf1, Igfals, Igfbp2, Impa1, Inhbe, Isyna1, Itih4, Jak1, Kdelr2, Kdr, Krt8, Lcat, Lcmt1, Lipc, Lox, Lrp3, Man2b1, Map2k2, Masp2, Me1, Mmut, Mro, Mrpl2, Mrpl9, Myadm, Mycbp2, Myo1d, Naa38, Nap1l1, Nat8, Ndrg2, Ndufs5, Ndufv3, Neu2, Nfx1, Nipal2, Nit1, Nme2, Nr1i3, Nr3c1, Oaf, Obp3, Ogdh, Olr59, Ostc, Otc, Pabpc4, Paics, Pccb, Pcsk6, Pctp, Pc, Pdcl3, Pdia3, Pdia6, Pex19, Pgam1, Pgrmc1, Phyh, Pigp, Pklr, Plbd1, Plg, Pls3, Pon2, Ppdpf, Prdx2, Prdx6, Proc, Prpsap1, Psma6, Psmb1, Psmb3, Psmc1, Psmc3, Psmc5, Psmd1, Psmd4, Ptms, Ptprf, Pttg1ip, Pygl, Pzp2, Rab5if, Rida, Rnase4, Rnf103, Rnps1, Rpl11, Rpl13, Rpl15, Rpl17, Rpl23, Rpl3, Rpl32, Rpl4, Rpn2, Rps14, Rps18, Rps19, Rps20, Rps3a, Rps6, Rps8, Rras2, RT1-S3, S1pr1, Sbspon, Sdc2, Sdhc, Sdhd, Serinc3, Serpina1, Serpina10, Serpina4, Serpinf2, Sfxn1, Shmt2, Slc22a1, Slc23a1, Slc25a13, Slc25a3, Slc27a2, Slc39a8, Slc46a1, Slc66a2, Slc6a6, Slco1a1, Sppl2a, Srm, Srprb, Ssx2ip, St3gal6, St6gal1, Suclg1, Surf4, Synj2bp, Tgfbi, Thnsl2, Timm21, Tkfc, Tmbim1, Tmbim6, Tmco1 (PMID 19483382)
- Tmed2, Tmed7, Tmem123, Tmem97, Txn1, Txnl1, Uba52, Ube2n, Ufd1, Ugt1a1, Uqcr11, Vnn1, Wdr26, Ywhag, Zdhhc23, Zwint (PMID 19483382)

Omeprazole results in increased expression of mRNA:
- Abcc3, Cyp1a2, Cyp2b1, Cyp2d1, Cyp3a23-3a1, Gstp1, Nr1i3, UGT1A6 (PMID 19118567)
- Retsat, Ugt1a1, Ugt2b1 (PMID 25626140)
- Gsta5, Nqo1 (PMID 17202759)
- Cyp1a1 (PMID 10103034)
- Hdc (PMID 12763636)
- Tmprss2 (PMID 32808185)

Omeprazole results in decreased expression of mRNA:
- C1qa, C1qc, C4bpa, C4bpb, Cfi, Serping1 (PMID 25626140)
- Ace2 (PMID 32808185)
- Ccnd1 (PMID 17202759)
- Hspa1a (PMID 15223672)

Omeprazole results in increased expression of protein:
- Cyp1a2, Cyp2b1, Cyp2b2 (PMID 9152597)
- Cyp1a1 (PMID 10103034)
- Gast (PMID 11422300)

Omeprazole results in increased activity of protein:
- Cat (PMID 18547560)
- Cyp1a1 (PMID 14987951)
- Nr1i2 (PMID 27732639)

Omeprazole results in decreased expression of protein:
- Hspa1a (PMID 15223672)
- Sell (PMID 17652263)

Omeprazole results in decreased expression of:
- Ctse (PMID 7575556)

Omeprazole results in increased stability of protein:
- Hdc (PMID 12763636)

Omeprazole results in decreased activity of protein:
- Mpo (PMID 29770154)

Interactions in context:
- Omeprazole promotes the reaction [Cisplatin results in increased expression of ABCB1A protein] (PMID 30452898)
- AHR protein promotes the reaction [Omeprazole results in increased expression of CYP1A1 protein] (PMID 14742684)
- Omeprazole affects the localization of [ARNT protein co-treated with AHR protein] (PMID 9395520)
- [Omeprazole co-treated with Diethylnitrosamine] results in increased expression of AHR mRNA (PMID 22687989)
- [Omeprazole co-treated with Diethylnitrosamine] results in increased expression of AKR7A3 mRNA (PMID 22687989)
- [Omeprazole co-treated with Diethylnitrosamine] results in increased expression of ALDH1A1 mRNA (PMID 22687989)
- Omeprazole inhibits the reaction [Ethanol results in increased activity of CASP3 protein] (PMID 25637687)
- Omeprazole inhibits the reaction [Ethanol results in increased expression of CASP3 mRNA] (PMID 25637687)
- Omeprazole inhibits the reaction [Indomethacin results in increased activity of CASP3 protein] (PMID 19251492)
- Omeprazole inhibits the reaction [Acetic Acid results in increased activity of CAT protein] (PMID 33245926)
- Omeprazole inhibits the reaction [Cysteamine results in increased expression of CTSD protein] (PMID 20165931)
- daidzein inhibits the reaction [Omeprazole results in increased expression of CYP1A1 mRNA] (PMID 9395520)
- daidzein inhibits the reaction [Omeprazole results in increased expression of CYP1A1 protein] (PMID 9395520)
- Genistein inhibits the reaction [Omeprazole results in increased expression of CYP1A1 mRNA] (PMID 9395520)
- Genistein inhibits the reaction [Omeprazole results in increased expression of CYP1A1 protein] (PMID 9395520)
- herbimycin inhibits the reaction [Omeprazole results in increased activity of CYP1A1 protein] (PMID 14987951)
- herbimycin inhibits the reaction [Omeprazole results in increased expression of CYP1A1 mRNA] (PMID 14987951)
- herbimycin inhibits the reaction [Omeprazole results in increased expression of CYP1A1 protein] (PMID 14987951)
- lavendustin A inhibits the reaction [Omeprazole results in increased expression of CYP1A1 protein] (PMID 9395520)
- [Omeprazole co-treated with Diethylnitrosamine] results in increased expression of CYP1A1 mRNA (PMID 22687989)
- Staurosporine inhibits the reaction [Omeprazole results in increased expression of CYP1A1 protein] (PMID 9395520)
- Tosyllysine Chloromethyl Ketone inhibits the reaction [Omeprazole results in increased expression of CYP1A1 mRNA] (PMID 9395520)
- [Omeprazole co-treated with Diethylnitrosamine] results in increased expression of CYP1A2 mRNA (PMID 22687989)
- [Omeprazole co-treated with Diethylnitrosamine] results in increased expression of GGT1 mRNA (PMID 22687989)
- [Omeprazole co-treated with Diethylnitrosamine] results in increased expression of GPX2 mRNA (PMID 22687989)
- [Omeprazole co-treated with Diethylnitrosamine] results in increased expression of GSTA5 mRNA (PMID 22687989)
- Omeprazole results in increased expression of and results in increased activity of HDC protein (PMID 12763636)
- Zinc Compounds analog inhibits the reaction [Omeprazole results in decreased expression of HSPA1A protein] (PMID 16945336)
- Zinc Sulfate inhibits the reaction [Omeprazole results in decreased expression of HSPA1A protein] (PMID 16945336)
- Omeprazole inhibits the reaction [Ethanol results in increased expression of HSPA1L mRNA] (PMID 25637687)
- Omeprazole inhibits the reaction [Ethanol results in decreased expression of IL10 protein] (PMID 38341112)
- Omeprazole inhibits the reaction [Ethanol results in increased expression of IL16 protein] (PMID 38341112)
- Omeprazole inhibits the reaction [Cisplatin results in increased expression of IL1B protein] (PMID 32418911)
- Omeprazole inhibits the reaction [Cisplatin results in increased expression of IL6 protein] (PMID 32418911)
- Omeprazole inhibits the reaction [Ethanol results in decreased expression of IL6 protein] (PMID 25637687)
- [Omeprazole co-treated with Diethylnitrosamine] results in increased expression of ME1 mRNA (PMID 22687989)
- Omeprazole inhibits the reaction [Indomethacin results in decreased expression of MMP14 protein] (PMID 16934674)
- Omeprazole inhibits the reaction [Hydrogen Peroxide results in decreased activity of MMP2 protein] (PMID 16934674)
- Omeprazole inhibits the reaction [Acetic Acid results in increased activity of MPO protein] (PMID 31095933, 33245926)
- Omeprazole inhibits the reaction [Cysteamine results in increased expression of MPO protein] (PMID 20165931)
- Omeprazole inhibits the reaction [Ethanol results in increased activity of MPO protein] (PMID 25637687)
- Omeprazole inhibits the reaction [Indomethacin results in increased activity of MPO protein] (PMID 17151854)
- Omeprazole inhibits the reaction [Cisplatin results in decreased expression of NFKBIA protein] (PMID 32418911)
- Lipopolysaccharides inhibits the reaction [Omeprazole inhibits the reaction [Cisplatin results in increased expression of NLRP3 protein]] (PMID 32418911)
- Omeprazole inhibits the reaction [Cisplatin results in increased expression of NLRP3 protein] (PMID 32418911)
- [Omeprazole co-treated with Diethylnitrosamine] results in increased expression of NQO1 mRNA (PMID 22687989)
- [Omeprazole co-treated with Indomethacin] promotes the reaction [Acetic Acid results in increased expression of PCNA protein] (PMID 19251492)
- Omeprazole promotes the reaction [Acetic Acid results in increased expression of PCNA protein] (PMID 19251492)
- Omeprazole inhibits the reaction [Cisplatin results in increased expression of POU2F2 protein] (PMID 30452898)
- [Omeprazole co-treated with beta-Naphthoflavone] results in increased expression of PTGS2 mRNA (PMID 23038005)
- [Omeprazole co-treated with beta-Naphthoflavone] results in increased expression of PTGS2 protein (PMID 23038005)
- Lipopolysaccharides inhibits the reaction [Omeprazole inhibits the reaction [Cisplatin results in increased phosphorylation of RELA protein]] (PMID 32418911)
- [Omeprazole co-treated with Indomethacin] promotes the reaction [Acetic Acid results in increased expression of RELA protein] (PMID 19251492)
- Omeprazole inhibits the reaction [Cisplatin results in increased phosphorylation of RELA protein] (PMID 30452898, 32418911)
- Dithioerythritol inhibits the reaction [Omeprazole inhibits the reaction [SLC22A5 protein results in increased transport of Carnitine]] (PMID 19041296)
- Omeprazole inhibits the reaction [SLC22A5 protein results in increased transport of Carnitine] (PMID 19041296)
- Omeprazole inhibits the reaction [Indomethacin results in increased expression of TIMP2 protein] (PMID 16934674)
- Lipopolysaccharides inhibits the reaction [Omeprazole inhibits the reaction [Cisplatin results in increased expression of TLR4 protein]] (PMID 32418911)
- Omeprazole inhibits the reaction [Cisplatin results in increased expression of TLR4 protein] (PMID 32418911)
- Omeprazole inhibits the reaction [Cisplatin results in increased expression of TNF protein] (PMID 30452898, 32418911)
- Omeprazole inhibits the reaction [Ethanol results in decreased expression of TNF protein] (PMID 25637687)
- Omeprazole inhibits the reaction [Ethanol results in increased expression of TNF protein] (PMID 38341112)
- [Omeprazole co-treated with Diethylnitrosamine] results in increased expression of UGT1A6 mRNA (PMID 22687989)

Effects on cell and tissue processes:
- Omeprazole inhibits the reaction [Ethanol results in increased apoptotic DNA fragmentation], in Stomach, Mucous Membrane (PMID 25637687)
- Omeprazole results in decreased apoptotic DNA fragmentation, in Stomach (PMID 12529378)
- Omeprazole results in decreased apoptotic DNA fragmentation, in Gastric Mucosa, Cells (PMID 12529378)
- Omeprazole inhibits the reaction [Cisplatin results in increased apoptotic process], in Kidney Tubules, Cell Line (PMID 32418911)
- Omeprazole results in decreased apoptotic process, in Stomach (PMID 12529378)
- Omeprazole results in decreased cell differentiation, in Epithelial Cells (PMID 7575556)
- Omeprazole results in increased cell population proliferation, in Epithelial Cells (PMID 7575556)
- Omeprazole inhibits the reaction [Cisplatin results in decreased cellular metabolic process], in Kidney Tubules, Cell Line (PMID 32418911)
- Omeprazole inhibits the reaction [Cisplatin results in increased creatine biosynthetic process], in Serum (PMID 30452898)
- Omeprazole results in decreased gastric acid secretion, in Stomach (PMID 29770154)
- Omeprazole inhibits the reaction [Cisplatin results in decreased glutathione biosynthetic process], in Kidney (PMID 30452898)
- Omeprazole inhibits the reaction [Ethanol results in decreased glutathione biosynthetic process], in Stomach, Mucous Membrane (PMID 25637687)
- Omeprazole affects glutathione metabolic process, in Esophagus (PMID 18547560)
- [Omeprazole affects glutathione metabolic process] which results in increased abundance of Glutathione, in Esophagus (PMID 18547560)
- Omeprazole inhibits the reaction [[Acetic Acid affects glutathione metabolic process] which results in decreased abundance of Glutathione], in Stomach (PMID 33741339)
- Omeprazole promotes the reaction [[Acetic Acid affects glutathione metabolic process] which results in decreased abundance of Glutathione], in Gastric Mucosa (PMID 33245926)
- Omeprazole inhibits the reaction [Cisplatin results in increased inflammatory response], in Kidney (PMID 32418911)
- Omeprazole inhibits the reaction [Ethanol results in increased leukocyte migration involved in inflammatory response], in Stomach (PMID 38341112)
- Omeprazole results in increased leukocyte tethering or rolling, in Venules (PMID 17652263)
- Omeprazole inhibits the reaction [Cisplatin results in increased lipid catabolic process], in Kidney (PMID 30452898)
- Omeprazole inhibits the reaction [Ethanol results in increased lipid catabolic process], in Stomach, Mucous Membrane (PMID 25637687)
- Omeprazole inhibits the reaction [[Ethanol results in increased lipid oxidation] which results in increased abundance of Malondialdehyde], in Stomach (PMID 38341112)
- Omeprazole results in decreased lipid oxidation, in Esophagus (PMID 18547560)
- [Omeprazole results in decreased lipid oxidation] which results in decreased abundance of Malondialdehyde, in Esophagus (PMID 18547560)
- Omeprazole results in decreased membrane lipid catabolic process, in Stomach (PMID 11350494, 12529378)
- Omeprazole affects N-acetylneuraminate metabolic process, in Esophagus (PMID 18547560)
- [Omeprazole affects N-acetylneuraminate metabolic process] which results in increased abundance of N-Acetylneuraminic Acid, in Esophagus (PMID 18547560)
- Omeprazole results in increased negative regulation of peptidase activity, in Gastric Juice (PMID 32006539)
- Omeprazole inhibits the reaction [[Ethanol affects nitric oxide metabolic process] which results in decreased abundance of Nitric Oxide], in Serum (PMID 38341112)
- Omeprazole results in decreased peroxidase activity, in Esophageal Mucosa (PMID 29770154)
- Omeprazole results in increased pH elevation, in Gastric Acid (PMID 32006539)
- Omeprazole results in decreased positive regulation of collagen biosynthetic process, in Esophagus, Mucous Membrane (PMID 18547560)
- Omeprazole results in decreased positive regulation of gastric acid secretion, in Stomach (PMID 18547560)
- Omeprazole results in increased positive regulation of superoxide dismutase activity, in Esophagus (PMID 18547560)
- Omeprazole inhibits the reaction [[Ethanol affects prostaglandin metabolic process] which results in decreased abundance of Dinoprostone], in Stomach (PMID 38341112)
- Omeprazole affects response to xenobiotic stimulus, in Microsomes, Liver (PMID 39643151)
- [Omeprazole affects response to xenobiotic stimulus] which affects the metabolism of Rivaroxaban, in Microsomes, Liver (PMID 39643151)
- Omeprazole inhibits the reaction [Cisplatin results in decreased superoxide dismutase activity], in Kidney (PMID 30452898)
- Omeprazole inhibits the reaction [Ethanol results in decreased superoxide dismutase activity], in Stomach, Mucous Membrane (PMID 25637687)
- Omeprazole inhibits the reaction [Cisplatin results in decreased wound healing, spreading of cells], in Kidney Tubules, Cell Line (PMID 32418911)
